adenosyl-fluoride synthase
EC 2.5.1.63
Class: Transferases > Transferring alkyl or aryl groups, other than methyl groups > Transferring alkyl or aryl groups, other than methyl groups (only sub-subclass identified to date)
Systematic name: S-adenosyl-L-methionine:fluoride adenosyltransferase
Also called: fluorinase

Reaction
* S-adenosyl-L-methionine + fluoride = 5'-deoxy-5'-fluoroadenosine + L-methionine

Reactions in KEGG
* S-Adenosyl-L-methionine + Fluoride <=> 5'-Deoxy-5'-fluoroadenosine + L-Methionine (R09637)

Substrates
* S-adenosyl-L-methionine; fluoride

Products
* 5'-deoxy-5'-fluoroadenosine; L-methionine

Orthologs
* adenosyl-fluoride synthase (flA, K09134)

History
* EC 2.5.1.63 created 2003

References
* O'Hagan D et al. Biochemistry: biosynthesis of an organofluorine molecule. Nature 416:279 (2002) PMID:11907567
* Dong C et al. Crystal structure and mechanism of a bacterial fluorinating enzyme. Nature 427:561-5 (2004) PMID:14765200
